ModelSEED model template for core metabolism, version 6. Each reaction is followed by the functional roles that bring it into a model.

Citrate => Acetate + Oxaloacetate (rxn00265; conditional)
  requires: (Citrate lyase beta chain (EC 4.1.3.6) AND Citrate lyase alpha chain (EC 4.1.3.6) AND Citrate lyase gamma chain, acyl carrier protein (EC 4.1.3.6)) OR Citrate lyase gamma chain, acyl carrier protein
L-Malate + Menaquinone 8 => Oxaloacetate + Menaquinol 8 (rxn08901; conditional)
  requires: Malate:quinone oxidoreductase (EC 1.1.5.4)
Glycolate + Menaquinone 8 => Glyoxalate + Menaquinol 8 (rxn08656; conditional)
  requires: Glycolate dehydrogenase (EC 1.1.99.14), subunit GlcD AND Glycolate dehydrogenase (EC 1.1.99.14), FAD-binding subunit GlcE AND Glycolate dehydrogenase (EC 1.1.99.14), iron-sulfur subunit GlcF
Glycerol-3-phosphate + Menaquinone 8 => Glycerone-phosphate + Menaquinol 8 (rxn08557; conditional)
  requires: Aerobic glycerol-3-phosphate dehydrogenase (EC 1.1.5.3) OR (Anaerobic glycerol-3-phosphate dehydrogenase subunit A (EC 1.1.5.3) AND Anaerobic glycerol-3-phosphate dehydrogenase subunit B (EC 1.1.5.3))
Glycerol-3-phosphate + 2-Demethylmenaquinone 8 => Glycerone-phosphate + 2-Demethylmenaquinol 8 (rxn08558; conditional)
  requires: Aerobic glycerol-3-phosphate dehydrogenase (EC 1.1.5.3) OR (Anaerobic glycerol-3-phosphate dehydrogenase subunit A (EC 1.1.5.3) AND Anaerobic glycerol-3-phosphate dehydrogenase subunit B (EC 1.1.5.3))
NADP + D-glucose-6-phosphate => NADPH + H+ + 6-phospho-D-glucono-1-5-lactone (rxn00604; conditional)
  requires: Glucose-6-phosphate 1-dehydrogenase (EC 1.1.1.49)
NAD + Dihydrolipoamide <=> NADH + H+ + Lipoamide (rxn01241; conditional)
  requires: Dihydrolipoamide dehydrogenase of branched-chain alpha-keto acid dehydrogenase (EC 1.8.1.4) OR Dihydrolipoamide dehydrogenase (EC 1.8.1.4) OR Dihydrolipoamide dehydrogenase of 2-oxoglutarate dehydrogenase (EC 1.8.1.4) OR Dihydrolipoamide dehydrogenase of pyruvate dehydrogenase complex (EC 1.8.1.4) OR Dihydrolipoamide dehydrogenase of acetoin dehydrogenase (EC 1.8.1.4) OR Putative Dihydrolipoamide dehydrogenase (EC 1.8.1.4)
NAD + 3-Hydroxyisobutyrate <=> NADH + H+ + 3-Oxo-2-methylpropanoate (rxn01480; conditional)
  requires: 3-hydroxyisobutyrate dehydrogenase (EC 1.1.1.31)
Formate [extracellular] + H+ [extracellular] <=> Formate [cytosol] + H+ [cytosol] (rxn05559; universal)
  requires: formate/nitrite transporter family protein OR Formate efflux transporter (TC 2.A.44 family) OR Formate efflux transporter FocA
Glycerol-3-phosphate + Ubiquinone-8 => Glycerone-phosphate + Ubiquinol-8 (rxn08556; conditional)
  requires: Anaerobic glycerol-3-phosphate dehydrogenase subunit B (EC 1.1.5.3) AND Anaerobic glycerol-3-phosphate dehydrogenase subunit A (EC 1.1.5.3) AND Aerobic glycerol-3-phosphate dehydrogenase (EC 1.1.5.3) AND Anaerobic glycerol-3-phosphate dehydrogenase subunit C (EC 1.1.5.3)
D-Lactate + Ubiquinone-8 => Pyruvate + Ubiquinol-8 (rxn08783; conditional)
  requires: D-lactate dehydrogenase (EC 1.1.1.28)
L-Malate + Ubiquinone-8 => Oxaloacetate + Ubiquinol-8 (rxn08900; conditional)
  requires: Malate:quinone oxidoreductase (EC 1.1.5.4)
NADH + H+ + Ubiquinone-8 => NAD + Ubiquinol-8 (rxn08975; conditional)
  requires: NADH dehydrogenase (EC 1.6.99.3) OR NADH dehydrogenase, subunit 5 OR Quinone oxidoreductase (EC 1.6.5.5) OR Probable NADPH quinone oxidoreductase FadB4 OR putative quinone oxidoreductase( EC:1.6.5.5 ) OR Putative oxidoreductase YncB OR quinone oxidoreductase OR NADPH:quinone reductase OR quinone oxidoreductase ( NADPH:quinone reductase) (EC 1.1.1.-) OR Putative oxidoreductase SMc00968
NADH + H+ + 2-Demethylmenaquinone 8 => NAD + 2-Demethylmenaquinol 8 (rxn08976; conditional)
  requires: NADH dehydrogenase (EC 1.6.99.3) OR NADH dehydrogenase, subunit 5
2-Oxoglutarate [extracellular] + H+ [extracellular] <=> 2-Oxoglutarate [cytosol] + H+ [cytosol] (rxn05493; conditional)
  requires: 2-oxoglutarate/malate translocator OR Alpha-ketoglutarate permease OR alpha-ketoglutarate permease, putative OR alpha-ketoglutarate transporter, MFS superfamily
Glycerol [cytosol] <=> Glycerol [extracellular] (rxn05581; conditional)
  requires: Glycerol uptake facilitator protein
H+ [extracellular] + L-Lactate [extracellular] <=> H+ [cytosol] + L-Lactate [cytosol] (rxn05602; conditional)
  requires: L-lactate permease
Glycolate + Ubiquinone-8 => Glyoxalate + Ubiquinol-8 (rxn08655; conditional)
  requires: Glycolate dehydrogenase (EC 1.1.99.14), subunit GlcD AND Glycolate dehydrogenase (EC 1.1.99.14), FAD-binding subunit GlcE AND Glycolate dehydrogenase (EC 1.1.99.14), iron-sulfur subunit GlcF
NADH + H+ + Menaquinone 8 => NAD + Menaquinol 8 (rxn08971; conditional)
  requires: NADH dehydrogenase (EC 1.6.99.3) OR NADH dehydrogenase, subunit 5

The pathway above is Carbohydrates.